Reaction: NAD+ + D-Lyxose <-> Unknown + NADH + H+ (SABIO-RK)

Saccharomyces cerevisiae: D-arabinose 1-dehydrogenase (EC 1.1.1.116), ARA2 (Q04212). Source: NAD+-specific D-arabinose dehydrogenase and its contribution to erythroascorbic acid production in Saccharomyces cerevisiae (PMID 17097644).
  NAD+ + D-Lyxose => H+ + Unknown + NADH; recombinant; pH 8.2, 25 °C; Vmax 3.667e-08 mol s^-1 g^-1, Km(D-Lyxose) 0.12 M, concentration(NAD+) 0.005 M